glutamine---scyllo-inositol transaminase
EC 2.6.1.50
Class: Transferases > Transferring nitrogenous groups > Transaminases
Systematic name: L-glutamine:2,4,6/3,5-pentahydroxycyclohexanone aminotransferase
Also called: glutamine scyllo-inosose aminotransferase; L-glutamine-keto-scyllo-inositol aminotransferase; glutamine-scyllo-inosose transaminase; L-glutamine-scyllo-inosose transaminase

Reaction
  L-glutamine + 2,4,6/3,5-pentahydroxycyclohexanone = 2-oxoglutaramate + 1-amino-1-deoxy-scyllo-inositol

Reactions in KEGG
  L-Glutamine + 2,4,6/3,5-Pentahydroxycyclohexanone <=> 2-Oxoglutaramate + 1-Amino-1-deoxy-scyllo-inositol (R02781)

Substrates
  L-glutamine; 2,4,6/3,5-pentahydroxycyclohexanone

Products
  2-oxoglutaramate; 1-amino-1-deoxy-scyllo-inositol

Pathways
  Streptomycin biosynthesis (map00521)
  Biosynthesis of secondary metabolites (map01110)

Comment
  A pyridoxal-phosphate protein.

Orthologs
  L-glutamine:scyllo-inosose aminotransferase (stsC, K05957)

History
  EC 2.6.1.50 created 1972

References
  Walker JB and Walker MS. Streptomycin biosynthesis. Transamination reactions involving inosamines and inosadiamines. Biochemistry 8:763-70 (1969) PMID:5781017
